Isopentenyl diphosphate biosynthesis via DXP pathway in Aliivibrio fischeri (strain ATCC 700601 / ES114) (Vibrio fischeri)

Class: Isoprenoid biosynthesis

Sub-pathway: isopentenyl diphosphate from 1-deoxy-D-xylulose 5-phosphate
Step 1 of 6: 1-deoxy-D-xylulose 5-phosphate reductoisomerase, gene dxr (VF_1956), UniProt Q5E3E5, EC 1.1.1.267
  1-deoxy-D-xylulose 5-phosphate + NADPH + H(+) => 2-C-methyl-D-erythritol 4-phosphate + NADP(+) [RHEA:13717]
  Cofactors: Mg(2+), Mn(2+)
  Function: Catalyzes the NADPH-dependent rearrangement and reduction of 1-deoxy-D-xylulose-5-phosphate (DXP) to 2-C-methyl-D-erythritol 4-phosphate (MEP).
  Evidence for the pathway: by sequence model
Step 2 of 6: 2-C-methyl-D-erythritol 4-phosphate cytidylyltransferase, gene ispD (VF_2073), UniProt Q5E328, EC 2.7.7.60
  2-C-methyl-D-erythritol 4-phosphate + CTP + H(+) = 4-CDP-2-C-methyl-D-erythritol + diphosphate [RHEA:13429]
  Evidence for the pathway: by sequence model
Step 3 of 6: 4-diphosphocytidyl-2-C-methyl-D-erythritol kinase, gene ispE (VF_0765), UniProt Q5E6T6, EC 2.7.1.148
  4-CDP-2-C-methyl-D-erythritol + ATP = 4-CDP-2-C-methyl-D-erythritol 2-phosphate + ADP + H(+) [RHEA:18437]
  Evidence for the pathway: by sequence model
Step 4 of 6: 2-C-methyl-D-erythritol 2,4-cyclodiphosphate synthase, gene ispF (VF_2072), UniProt Q5E329, EC 4.6.1.12
  4-CDP-2-C-methyl-D-erythritol 2-phosphate = 2-C-methyl-D-erythritol 2,4-cyclic diphosphate + CMP [RHEA:23864]
  Cofactors: a divalent metal cation
  Function: Involved in the biosynthesis of isopentenyl diphosphate (IPP) and dimethylallyl diphosphate (DMAPP), two major building blocks of isoprenoid compounds. Catalyzes the conversion of 4-diphosphocytidyl-2-C-methyl-D-erythritol 2-phosphate (CDP-ME2P) to 2-C-methyl-D-erythritol 2,4-cyclodiphosphate (ME-CPP) with a corresponding release of cytidine 5-monophosphate (CMP).
  Evidence for the pathway: by sequence model
Step 5 of 6: 4-hydroxy-3-methylbut-2-en-1-yl diphosphate synthase (flavodoxin), gene ispG (VF_0629), UniProt Q5E772, EC 1.17.7.3
  (2E)-4-hydroxy-3-methylbut-2-enyl diphosphate + oxidized [flavodoxin] + H2O + 2 H(+) = 2-C-methyl-D-erythritol 2,4-cyclic diphosphate + reduced [flavodoxin] [RHEA:43604]
  Cofactors: [4Fe-4S] cluster
  Function: Converts 2C-methyl-D-erythritol 2,4-cyclodiphosphate (ME-2,4cPP) into 1-hydroxy-2-methyl-2-(E)-butenyl 4-diphosphate.
  Evidence for the pathway: by sequence model
Step 6 of 6: 4-hydroxy-3-methylbut-2-enyl diphosphate reductase, gene ispH (VF_0470), UniProt Q5E7N1, EC 1.17.7.4
  isopentenyl diphosphate + 2 oxidized [2Fe-2S]-[ferredoxin] + H2O = (2E)-4-hydroxy-3-methylbut-2-enyl diphosphate + 2 reduced [2Fe-2S]-[ferredoxin] + 2 H(+) [RHEA:24488]
  dimethylallyl diphosphate + 2 oxidized [2Fe-2S]-[ferredoxin] + H2O = (2E)-4-hydroxy-3-methylbut-2-enyl diphosphate + 2 reduced [2Fe-2S]-[ferredoxin] + 2 H(+) [RHEA:24825]
  Cofactors: [4Fe-4S] cluster
  Function: Catalyzes the conversion of 1-hydroxy-2-methyl-2-(E)-butenyl 4-diphosphate (HMBPP) into a mixture of isopentenyl diphosphate (IPP) and dimethylallyl diphosphate (DMAPP). Acts in the terminal step of the DOXP/MEP pathway for isoprenoid precursor biosynthesis.
  Evidence for the pathway: by sequence model
